MIBiG BGC0001514: aristeromycin

Organism: Streptomyces citricolor (NCBI taxon 212427)
Biosynthetic class: other
Locus: LC054541.1
Annotation: completeness unknown, quality questionable.

Compounds
aristeromycin: C11H15N5O3, 265.1175 Da; SMILES NC1=NC=NC2=C1N=CN2[C@@H]1C[C@H](CO)[C@@H](O)[C@H]1O; bioactivity: antibacterial, antifungal, antiviral; database ids npatlas:NPA018381

Genes, in cluster order
BAV57052.1 (671 aa, - strand): penicillin-binding protein
BAV57053.1 (297 aa, + strand): ABC transporter permease
BAV57054.1 (280 aa, + strand): transporter
BAV57055.1 (319 aa, + strand): methionine ABC transporter ATP-binding protein. predicted role: transport
ari1 (BAV57056.1; 353 aa, + strand): myo-inositol 2-dehydrogenase. predicted role: biosynthetic, additional
ari2 (BAV57057.1; 358 aa, + strand): five-membered-cyclitol-phosphate synthase
ari3 (BAV57058.1; 220 aa, + strand): short-chain dehydrogenase
ari4 (BAV57059.1; 248 aa, + strand): short-chain dehydrogenase. predicted role: biosynthetic, additional; domain order PKS_KR
ari5 (BAV57060.1; 140 aa, + strand): hypothetical protein
ari6 (BAV57061.1; 311 aa, + strand): ribokinase. predicted role: biosynthetic, additional
ari7 (BAV57062.1; 431 aa, + strand): S-adenosyl-L-homocysteine hydrolase. predicted role: biosynthetic, additional; domains 2-Hacid_dh_C
ari8 (BAV57063.1; 477 aa, + strand): phosphoglucomutase
ari9 (BAV57064.1; 271 aa, + strand): 5'-methylthioadenosine phosphorylase
ari10 (BAV57065.1; 407 aa, + strand): S-adenosyl-L-homocysteine hydrolase. predicted role: biosynthetic, additional; domains 2-Hacid_dh_C
ari11 (BAV57066.1; 403 aa, + strand): S-adenosyl-L-homocysteine hydrolase. predicted role: biosynthetic, additional; domains 2-Hacid_dh_C
ari12 (BAV57067.1; 229 aa, + strand): phosphoglycerate mutases. predicted role: biosynthetic, additional
ari13 (BAV57068.1; 402 aa, + strand): major facilitator superfamily permease
ari14 (BAV57069.1; 232 aa, + strand): phosphatase. predicted role: biosynthetic, additional
ari15 (BAV57070.1; 311 aa, + strand): NAD-dependent epimerase/dehydratase. predicted role: biosynthetic, additional; domain order NAD_binding_4
BAV57071.1 (431 aa, + strand): hypothetical protein
BAV57072.1 (347 aa, + strand): adenosine deaminase
BAV57073.1 (230 aa, - strand): hypothetical protein
BAV57074.1 (147 aa, - strand): hypothetical protein
BAV57075.1 (358 aa, - strand): oxidoreductase. predicted role: biosynthetic, additional
BAV57076.1 (286 aa, + strand): HAD family hydrolase
BAV57077.1 (237 aa, + strand): uracil-DNA glycosylase
BAV57078.1 (345 aa, + strand): hypothetical protein
BAV57079.1 (649 aa, - strand): galactose oxidase
BAV57080.1 (602 aa, - strand): glycosyl transferase. predicted role: biosynthetic, additional; domains Glycos_transf_2
BAV57081.1 (301 aa, + strand): alpha/beta hydrolase. predicted role: biosynthetic, additional; domains PF00561, Abhydrolase_6
BAV57082.1 (421 aa, - strand): lipoprotein
BAV57083.1 (222 aa, - strand): hypothetical protein. predicted role: other
BAV57084.1 (198 aa, + strand): FMN-linked alkanal monooxygenase

References: PMID 27577857